Caption: Sampling of brain extracellular metabolite levels versus assays of metabolism. Glucose is taken up and metabolized by neurons and astrocytes via the glycolytic pathway (glucose to pyruvate), pentose phosphate shunt pathway (PPP), and tricarboxylic acid (TCA) cycle. Glutamine is synthesized in astrocytes via the pyruvate carboxylase reaction to generate a “new” molecule of oxaloacetate that condenses with acetyl CoA from a second pyruvate molecule to sequentially form α-ketoglutarate, glutamate, and glutamine. The glutamine is shuttled to neurons where it serves as precursor for the glutamate and GABA neurotransmitter pools. Glutamate released to interstitial fluid during excitatotory neurotransmission is avidly taken up into astrocytes, and converted (in part) to glutamine for transfer back to neurons. This process is called the glutamate-glutamine (Glu-Gln) cycle and the cycle rate is directly proportional to the rate of oxidative metabolism over a wide range of brain activity levels (reviewed by Rothman et al.). Cerebral metabolic rates (CMR) can be determined by assay of arteriovenous differences (A-V) and cerebral blood flow (CBF) rates to obtain global rates, use of [18F]fluorodeoxyglucose-positron emission tomography (FDG-PET) to assay the hexokinase (HK) step and obtain total glucose utilization, or assays of oxidation of 13C-labeled substates using MRS and metabolic modeling. Glycogen is contained predominantly in astrocytes and it is a dynamic participant in brain metabolism. Microdialysis samples the ECs of compounds in ECF. After entry into cells (IC: intracellular concentration), compounds are metabolized via different pathways to generate ATP that provides energy for the cells. Note that ECs are the net balance of influxes and effluxes to and from blood and brain cells, whereas intracellular concentrations are the net balance between transport and metabolism. Glc: glucose; Lac: lactate; Pyr: pyruvate; Glu: glutamate; Gln: glutamine. Modified from of Dienel GA and Cruz NF. Contributions of glycogen to astrocytic energetics during brain activation. Metab Brain Dis 2015; 30: 281–298. Copyright © 2014, Springer Science+Business Media New York, with permission.
Paper: Microdialysate concentration changes do not provide sufficient information to evaluate metabolic effects of lactate supplementation in brain-injured patients. Gerald A Dienel, et al. J Cereb Blood Flow Metab. 2016 Nov;36(11):1844-1864. PMC5094313, F3
Pathway figure: Sampling of brain extracellular metabolite levels versus assays of metabolism
